Organism: Homo sapiens
Source: HPMR, functional category of intercellular communication
Parent category: receptor

Members (2):
PTPRK, PTPRU

Category: rptpui5